3-dehydroquinate synthase (DHQS, UniProt Q8VYV7)

Organism: Arabidopsis thaliana
Cofactors: NAD, Cobalt
EC: 4.2.3.4

Reactions catalysed
DAHP => 3-Dehydroquinate + Phosphate

Function
3-dehydroquinate synthase is an enzyme in the chloroplast that catalyzes the second chemical reaction in the shikimate pathway whereby a phosphate is eliminated from 3-deoxy-D-arabino-heptulosonate 7-phosphate resulting in 3-dehydroquinate. It requires NAD+ and a divalent cation (e.g. cobalt) as cofactors (Wikipedia).